Organism: Homo sapiens
Source: miRTarBase
Content: experimentally tested microRNA to target interactions; genes are those of the organism named

Repressed targets with strong evidence (22):
- BTG1 (BTG anti-proliferation factor 1): Luciferase reporter assay, qRT-PCR, Western blot; PMID 22020335
- LEFTY1 (left-right determination factor 1): Luciferase reporter assay, qRT-PCR, Western blot; PMID 22020335
- RHOC (ras homolog family member C): Immunocytochemistry, Luciferase reporter assay, Microarray, qRT-PCR, Western blot (site AGCACTT); PMID 21490602
- CDK2 (cyclin dependent kinase 2): FACS, GFP reporter assay, qRT-PCR, Western blot (site GUUUCAGUAUUAGAUGCACUUAA, GUUUCAGUAUUAGAUGGUCAUAA); Luciferase reporter assay, Western blot, qRT-PCR; PMID 21646351, 23479742
- NR4A2 (nuclear receptor subfamily 4 group A member 2): Luciferase reporter assay, Microarray (site GACCUCCUCCCAAGCACUUC, CCUGGAAAUAACUGAGCACUUUG); PMID 19885849
- PHLPP2 (PH domain and leucine rich repeat protein phosphatase 2): qRT-PCR, Luciferase reporter assay, Western blot (site AGCACTTT); PMID 25160587
- CCNA1 (cyclin A1): FACS, GFP reporter assay, qRT-PCR, Western blot (site GUUUCUGAAUGGAAGCACUUC, GUUUCUGAAUGGAUGGAGUAC); PMID 21646351
- CDKN1A (cyclin dependent kinase inhibitor 1A): qRT-PCR, Luciferase reporter assay, Western blot, Reporter assay;Other; qRT-PCR, Luciferase reporter assay, Western blot; PMID 18212054, 20190813
- CADM2 (cell adhesion molecule 2): PAR-CLIP, luciferasereporterassay, westernblotting, qrt-pcr (site GAUGUC); PMID 31637209
- TNFAIP1 (TNF alpha induced protein 1): Luciferase reporter assay, qRT-PCR, Western blot, Immunofluorescence (site CCUGCCUUGCCCAGCACUUC, GAUCUGUUUCUUUAGCACUUU); PMID 23242208
- ERBB4 (erb-b2 receptor tyrosine kinase 4): Luciferase reporter assay, Microarray; PMID 19885849
- TRPS1 (transcriptional repressor GATA binding 1): Luciferase reporter assay, Microarray (site GGCAUGGAUUCUUUGCAGAGCACUUC); Luciferase reporter assay, Microarray, Other; PMID 19229866, 21802640
- NFIB (nuclear factor I B): ELISA, Luciferase reporter assay, Microarray, qRT-PCR, Western blot (site UAGACCAGCAAUUGCAGCACUUA, UAGACCAGCAAUUGCUUA); PMID 21608007
- TGFBR2 (transforming growth factor beta receptor 2): Immunocytochemistry, Luciferase reporter assay, Microarray, qRT-PCR, Western blot (site AGCACTT); Luciferase reporter assay, qRT-PCR, Western blot; PMID 21490602, 22020335
- VEGFA (vascular endothelial growth factor A): ELISA, Luciferase reporter assay (site ACGCGCAUCUCGCCCCCAGGGGCACUGC, ACGCGCAUCUCGCCCCCAGGUGCACUUC); PMID 18320040
- ATAD2 (ATPase family AAA domain containing 2): Immunohistochemistry, Luciferase reporter assay, qRT-PCR, Western blot (site TTTTGTTTGTATTAAGCACTT, TTTTGTTTGTATTACTACAAG); PMID 24552534
- MBNL2 (muscleblind like splicing regulator 2): Luciferase reporter assay, Microarray (site GGUUUUCAGGAUAUAACAGCACUUC); Luciferase reporter assay, Microarray, Other; PMID 19229866, 21802640
- ADAMTS9 (ADAM metallopeptidase with thrombospondin type 1 motif 9): Luciferase reporter assay, Western blotting, qRT-PCR (site CCUAAAAGAGUGUCCAGCACUUA); PMID 31637209
- KLF13 (KLF transcription factor 13): Luciferase reporter assay, Microarray (site AGUUCCGAGUUUGCCCGCACGGGCACUUU, GGAAGCGGGUGUUGGCUGUUUCCAAAGAGAGCACUUA); Luciferase reporter assay, Microarray, Other; PMID 19229866, 21802640
- LATS2 (large tumor suppressor kinase 2): Luciferase reporter assay; Luciferase reporter assay, Western blot; Luciferase reporter assay, Microarray, qRT-PCR, Western blot, Reporter assay; Luciferase reporter assay, Western blot (site UUUAGUACAGUUUAGAAAGAGCACUUAU, CUACAUUUGUAUUUUAUCCAUAGCACUUAUUC); Luciferase reporter assay, Northern blot, qRT-PCR, Western blot; Luciferase reporter assay, Western blot, Microarray, qRT-PCR, Other, Reporter assay, Northern blot; PMID 18155131, 20216554, 16564011, 22027184, 19937137, 17695719
- DKK1 (dickkopf Wnt signaling pathway inhibitor 1): Luciferase reporter assay, qRT-PCR, Western blot; PMID 22020335
- WEE1 (WEE1 G2 checkpoint kinase): Luciferase reporter assay, Other, PAR-CLIP; PMID 21288479

Weak evidence from HITS-CLIP, PMID 19536157 (10):
FAHD1, ACOX1, MAPKAPK5, CDIPT, ADAM17, ZBED1, KBTBD6, FAM114A1, GOLGA2, ZNF454

Weak evidence from HITS-CLIP, PMID 21572407 (1):
- PCNX2 (pecanex 2)

Weak evidence from HITS-CLIP, PMID 22927820 (7):
- CCDC30 (coiled-coil domain containing 30)
- ENTPD4 (ectonucleoside triphosphate diphosphohydrolase 4)
- HAS2 (hyaluronan synthase 2)
- LIAS (lipoic acid synthetase)
- MTMR9 (myotubularin related protein 9)
- SLC35F6 (solute carrier family 35 member F6)
- STAC2 (SH3 and cysteine rich domain 2)

Weak evidence from HITS-CLIP, PMID 23313552 (125):
- ABCG8 (ATP binding cassette subfamily G member 8)
- ABHD18 (abhydrolase domain containing 18)
- ACOT9 (acyl-CoA thioesterase 9)
- ANKS4B (ankyrin repeat and sterile alpha motif domain containing 4B)
- APEX2 (apurinic/apyrimidinic endodeoxyribonuclease 2)
- ASB16 (ankyrin repeat and SOCS box containing 16)
- ATP1B3 (ATPase Na+/K+ transporting subunit beta 3)
- BCAS4 (breast carcinoma amplified sequence 4)
- BHMT2 (betaine--homocysteine S-methyltransferase 2)
- BKGD (beta-keto-L-gulonate decarboxylase)
- C14orf119 (chromosome 14 open reading frame 119)
- C1orf50 (chromosome 1 open reading frame 50)
- CAPZA2 (capping actin protein of muscle Z-line subunit alpha 2)
- CCDC125 (coiled-coil domain containing 125)
- CCDC198 (coiled-coil domain containing 198)
- CCL5 (C-C motif chemokine ligand 5)
- CD28 (CD28 molecule)
- CEP104 (centrosomal protein 104)
- CFAP68 (cilia and flagella associated protein 68)
- CPT1A (carnitine palmitoyltransferase 1A)
- CXorf38 (chromosome X open reading frame 38)
- DCTN5 (dynactin subunit 5)
- DDI2 (DDI proteasomal shuttling factor 2)
- DNAJB13 (DnaJ heat shock protein family (Hsp40) member B13)
- DNAJB4 (DnaJ heat shock protein family (Hsp40) member B4)
- DNAL1 (dynein axonemal light chain 1)
- DRAXIN (dorsal inhibitory axon guidance protein)
- EIF2B2 (eukaryotic translation initiation factor 2B subunit beta)
- ESR2 (estrogen receptor 2)
- F2RL1 (F2R like trypsin receptor 1)
- FAAP24 (FA core complex associated protein 24)
- FKBP14 (FKBP prolyl isomerase 14)
- FOXRED2 (FAD dependent oxidoreductase domain containing 2)
- GDF5-AS1 (GDF5 antisense RNA 1)
- GEMIN8 (gem nuclear organelle associated protein 8)
- GNB5 (G protein subunit beta 5)
- GPR137B (G protein-coupled receptor 137B)
- GPRIN3 (GPRIN family member 3)
- GTF2H3 (general transcription factor IIH subunit 3)
- GTF2IRD2 (GTF2I repeat domain containing 2)
- GTF2IRD2B (GTF2I repeat domain containing 2B)
- H2BC11 (H2B clustered histone 11)
- HOOK3 (hook microtubule tethering protein 3)
- HS3ST1 (heparan sulfate-glucosamine 3-sulfotransferase 1)
- IRAK4 (interleukin 1 receptor associated kinase 4)
- ISCA2 (iron-sulfur cluster assembly 2)
- KCND3 (potassium voltage-gated channel subfamily D member 3)
- KCNK6 (potassium two pore domain channel subfamily K member 6)
- KLHL27 (kelch like family member 27)
- LDHD (lactate dehydrogenase D)
- LGSN (lengsin, lens protein with glutamine synthetase domain)
- LINC00598 (long independently transcribed non-coding RNA 598)
- LRIF1 (ligand dependent nuclear receptor interacting factor 1)
- LRRD1 (leucine rich repeats and death domain containing 1)
- LY6G5B (lymphocyte antigen 6 family member G5B)
- MAN2B2 (mannosidase alpha class 2B member 2)
- MANEAL (mannosidase endo-alpha like)
- METTL8 (methyltransferase 8, tRNA N3-cytidine)
- MINK1 (misshapen like kinase 1)
- MSH3 (mutS homolog 3)
- MSRB2 (methionine sulfoxide reductase B2)
- MTRFR (mitochondrial translation release factor in rescue)
- MYLK3 (myosin light chain kinase 3)
- MYO1F (myosin IF)
- MYPN (myopalladin)
- NOL9 (nucleolar protein 9)
- NUDT3 (nudix hydrolase 3)
- NUGGC (nuclear GTPase, germinal center associated)
- OCIAD1 (OCIA domain containing 1)
- ORAI2 (ORAI calcium release-activated calcium modulator 2)
- PARD3 (par-3 family cell polarity regulator)
- PDE4C (phosphodiesterase 4C)
- PDHB (pyruvate dehydrogenase E1 subunit beta)
- PIGO (phosphatidylinositol glycan anchor biosynthesis class O)
- PRPF4 (pre-mRNA splicing tri-snRNP complex factor PRPF4)
- PRXL2A (peroxiredoxin like 2A)
- PTGIS (prostaglandin I2 synthase)
- QRFPR (pyroglutamylated RFamide peptide receptor)
- RABGAP1L (RAB GTPase activating protein 1 like)
- RBM41 (RNA binding motif protein 41)
- RFK (riboflavin kinase)
- RNF115 (ring finger protein 115)
- RNF19B (ring finger protein 19B)
- RNF34 (ring finger protein 34)
- RPL14 (ribosomal protein L14)
- RTN2 (reticulon 2)
- SANBR (SANT and BTB domain regulator of CSR)
- SERINC1 (serine incorporator 1)
- SF3B3 (splicing factor 3b subunit 3)
- SGTB (small glutamine rich tetratricopeptide repeat co-chaperone beta)
- SH3BP5 (SH3 domain binding protein 5)
- SLC1A5 (solute carrier family 1 member 5)
- SLC25A33 (solute carrier family 25 member 33)
- SLC35F5 (solute carrier family 35 member F5)
- SLC6A4 (solute carrier family 6 member 4)
- SLC7A11 (solute carrier family 7 member 11)
- SPRING1 (SREBF pathway regulator in golgi 1)
- STX4 (syntaxin 4)
- SUGP1 (SURP and G-patch domain containing 1)
- SYNPO2L (synaptopodin 2 like)
- TENT4B (terminal nucleotidyltransferase 4B)
- THEM4 (thioesterase superfamily member 4)
- TIMM10 (translocase of inner mitochondrial membrane 10)
- TLR7 (toll like receptor 7)
- TMEM127 (transmembrane protein 127)
- TMOD3 (tropomodulin 3)
- TNIP3 (TNFAIP3 interacting protein 3)
- TRAF3IP2 (TRAF3 interacting protein 2)
- TRIOBP (TRIO and F-actin binding protein)
- TSPAN6 (tetraspanin 6)
- UBE2V2 (ubiquitin conjugating enzyme E2 V2)
- UBOX5 (U-box domain containing 5)
- USP15 (ubiquitin specific peptidase 15)
- VPS53 (VPS53 subunit of GARP complex)
- WWC1 (WW and C2 domain containing 1)
- XTBD1 (XRN2 binding domain containing 1)
- ZMAT3 (zinc finger matrin-type 3)
- ZNF174 (zinc finger protein 174)
- ZNF347 (zinc finger protein 347)
- ZNF426 (zinc finger protein 426)
- ZNF446 (zinc finger protein 446)
- ZNF578 (zinc finger protein 578)
- ZNF665 (zinc finger protein 665)
- ZNF7 (zinc finger protein 7)
- ZYG11A (zyg-11 family member A, cell cycle regulator)

Weak evidence from HITS-CLIP, PMID 23706177 (6):
ABI2, WDR73, RAB42, ZNF785, N4BP2L2, RMND1

Weak evidence from HITS-CLIP, PMID 23824327 (30):
APOH, C15orf40, CBX5, CHCHD5, CYB5A, DEGS1, ELOC, ESR1, FBXL2, FEM1A, GATAD1, GTF2H2C, H2BC8, ICA1L, LSM3, MELK, MFSD2A, OSTM1, PNRC1, POLM, POLR3F, RANGAP1, SEC23B, SLC35H1, SPCS1,
SPIB, SRCAP, TM4SF5, WDR53, ZNF554

Weak evidence from HITS-CLIP, PMID 24906430 (1):
MYH9

Weak evidence from HITS-CLIP, PMID 27418678 (11):
C17orf75, DCPH1, DNAAF10, FAM241A, LRRC58, MPPE1, MRPS10, OLAH, SON, SP2, ZNF786

Weak evidence from Microarray, qRT-PCR, PMID 22660396 (1):
TXNIP

Weak evidence from PAR-CLIP, HITS-CLIP, PMID 21572407 (1):
- ULK1 (unc-51 like autophagy activating kinase 1)

Weak evidence from PAR-CLIP, PMID 20371350 (16):
AGMAT, C18orf32, CCDC6, CLIP4, COX6B1, CRK, HAUS8, KBTBD2, KLHL21, NR2F2, POU2F1, PRRG4, PSD3, RBM12B, RPL17-C18orf32, ZBTB18

Weak evidence from PAR-CLIP, PMID 21572407 (33):
- DAD1 (defender against cell death 1)
- DIS3L (DIS3 like exosome 3'-5' exoribonuclease)
- DNAJB14 (DnaJ heat shock protein family (Hsp40) member B14)
- EIF2S1 (eukaryotic translation initiation factor 2 subunit alpha)
- F2RL3 (F2R like thrombin or trypsin receptor 3)
- FAABTP (fatty acid amide binding transmembrane protein)
- FAM89A (family with sequence similarity 89 member A)
- FOXJ2 (forkhead box J2)
- GATA6 (GATA binding protein 6)
- GDF11 (growth differentiation factor 11)
- GLO1 (glyoxalase I)
- HOXB3 (homeobox B3)
- HSPA13 (heat shock protein family A (Hsp70) member 13)
- HSPA4L (heat shock protein family A (Hsp70) member 4 like)
- LCLAT1 (lysocardiolipin acyltransferase 1)
- LIN52 (lin-52 DREAM MuvB core complex component)
- MASTL (microtubule associated serine/threonine kinase like)
- MBNL3 (muscleblind like splicing regulator 3)
- MED17 (mediator complex subunit 17)
- POLR3A (RNA polymerase III subunit A)
- PRKACB (protein kinase cAMP-activated catalytic subunit beta)
- PTPDC1 (protein tyrosine phosphatase domain containing 1)
- RGMB (repulsive guidance molecule BMP co-receptor b)
- SAMD12 (sterile alpha motif domain containing 12)
- SAMD8 (sterile alpha motif domain containing 8)
- SATB2 (SATB homeobox 2)
- SH3GLB1 (SH3 domain containing GRB2 like, endophilin B1)
- SIK1 (salt inducible kinase 1)
- SNAP47 (synaptosome associated protein 47)
- TFAP4 (transcription factor AP-4)
- TMEM100 (transmembrane protein 100)
- TNKS2 (tankyrase 2)
- ZNF805 (zinc finger protein 805)

Weak evidence from PAR-CLIP, PMID 22012620 (60):
- ABHD15 (abhydrolase domain containing 15)
- ADAT2 (adenosine deaminase tRNA specific 2)
- ARL10 (ARF like GTPase 10)
- ATP6V1C1 (ATPase H+ transporting V1 subunit C1)
- AVL9 (AVL9 cell migration associated)
- BRI3BP (BRI3 binding protein)
- CCND2 (cyclin D2)
- CCSAP (centriole, cilia and spindle associated protein)
- CECR2 (CECR2 histone acetyl-lysine reader)
- CLCN3 (Cl-/H+ antiporter 3)
- CUL3 (cullin 3)
- DLGAP5 (DLG associated protein 5)
- DPP8 (dipeptidyl peptidase 8)
- DPYSL2 (dihydropyrimidinase like 2)
- EEIG2 (EEIG family member 2)
- ELAVL2 (ELAV like RNA binding protein 2)
- ETNK1 (ethanolamine kinase 1)
- EXO5 (exonuclease 5)
- FBXL7 (F-box and leucine rich repeat protein 7)
- FHDC1 (FH2 domain containing 1)
- GALNT3 (polypeptide N-acetylgalactosaminyltransferase 3)
- HABP4 (hyaluronan binding protein 4)
- HADHB (hydroxyacyl-CoA dehydrogenase trifunctional multienzyme complex subunit beta)
- HAS3 (hyaluronan synthase 3)
- HIVEP2 (HIVEP zinc finger 2)
- HMBOX1 (homeobox containing 1)
- ICMT (isoprenylcysteine carboxyl methyltransferase)
- IGF1R (insulin like growth factor 1 receptor)
- INO80D (INO80 complex subunit D)
- IRF2 (interferon regulatory factor 2)
- KCNJ8 (potassium inwardly rectifying channel subfamily J member 8)
- KLF3 (KLF transcription factor 3)
- KREMEN1 (kringle containing transmembrane protein 1)
- LIMA1 (LIM domain and actin binding 1)
- MAP1B (microtubule associated protein 1B)
- MBNL1 (muscleblind like splicing regulator 1)
- MCUR1 (mitochondrial calcium uniporter regulator 1)
- NHSL2 (NHS like 2)
- NME6 (NME/NM23 nucleoside diphosphate kinase 6)
- PAK2 (p21 (RAC1) activated kinase 2)
- PALS1 (protein associated with LIN7 1, MAGUK p55 family member)
- PER1 (period circadian regulator 1)
- PIGA (phosphatidylinositol glycan anchor biosynthesis class A)
- RASGEF1A (RasGEF domain family member 1A)
- REST (RE1 silencing transcription factor)
- RNASEH1 (ribonuclease H1)
- RPRD2 (regulation of nuclear pre-mRNA domain containing 2)
- SAR1B (secretion associated Ras related GTPase 1B)
- SERF1A (small EDRK-rich factor 1A)
- SERF1B (small EDRK-rich factor 1B)
- SLAIN2 (SLAIN family member 2)
- SUZ12 (SUZ12 polycomb repressive complex 2 subunit)
- TIMM17A (translocase of inner mitochondrial membrane 17A)
- TIPE1 (TNF alpha induced protein 8 like 1)
- TNFRSF10B (TNF receptor superfamily member 10b)
- TXK (TXK tyrosine kinase)
- UNK (unk zinc finger)
- ZNF264 (zinc finger protein 264)
- ZNF385A (zinc finger protein 385A)
- ZNF532 (zinc finger protein 532)

Weak evidence from PAR-CLIP, PMID 22100165 (12):
ABLIM1, BACH1, EMC1, FAM9C, FGF7, HIP1, IFFO1, ITGA2, MACIR, MICA, SORCS2, TSR1

Weak evidence from PAR-CLIP, PMID 22291592 (4):
- SNX5 (sorting nexin 5)
- MORC1 (MORC family CW-type zinc finger 1)
- FEM1C (fem-1 homolog C)
- DDR2 (discoidin domain receptor tyrosine kinase 2)

Weak evidence from PAR-CLIP, PMID 23446348 (72):
AGO3, BCL2L2, BMP8B, C9orf40, CAVIN1, CEP72, CMPK1, CNKSR3, COX19, CRCP, CREB1, CREBRF, CRISPLD2, CYCS, DCTN6, DNAJC10, EFCAB11, ELK4, FANCA, FOXK1, FOXK2, FXYD5, FZD9, GABPB1, GIGYF1,
GINS4, GPR155, GPR157, GRK7, HMGB1, HNRNPR, HYPK, IFNAR2, IPO9, KCNA7, KCNMB1, KIF6, MCM7, MED16, MED18, MFAP2, MFN1, MIXL1, NEK8, NR2C2, NR2F6, PARP1, PDPK1, PFKP, PLA2G12A,
PRIM1, QSOX1, RAB11FIP1, RESF1, SBNO1, SERF2, SLC28A1, SOCS5, TAOK1, TMEM134, TMEM38A, TNRC6B, TTC9, UBN2, UBXN2A, WSB1, YIPF4, YOD1, ZNF12, ZNF317, ZNF514, ZNF682

Weak evidence from PAR-CLIP, PMID 23592263 (28):
ZBTB33 FZD6 MARK2 DUSP2 SLC22A23 KPNA2 DAZAP2 KIF13A COX10 ZNFX1 LPAR2 ZFYVE26 CAPRIN2 RAB22A BLCAP MIGA2 CSNK1A1 MYO1D NR1D2 SPRED1 ARID4B ERGIC2 BSCL2 ZBTB34 FHIP2A
KIAA0513 MKNK2 APH1A

Weak evidence from PAR-CLIP, PMID 24398324 (2):
SUCO, RBBP6

Weak evidence from PAR-CLIP, PMID 26701625 (7):
SBF1 SYNJ2BP KLHDC10 RAB3IP COX6C KLHL8 PLEKHM1

Weak evidence from PAR-CLIP, PMID 27292025 (13):
KPNA6, HNRNPUL1, ZNF70, DPP9, LRCH3, DSTYK, VAMP3, SLC12A6, GRB10, TRIM65, NDUFAF3, GCNT3, ISY1

microRNA: hsa-miR-372-3p
